retinoid isomerohydrolase
EC 3.1.1.64
Class: Hydrolases > Acting on ester bonds > Carboxylic-ester hydrolases
Systematic name: all-trans-retinyl ester acylhydrolase, 11-cis retinol-forming
Also called: all-trans-retinyl-palmitate hydrolase (ambiguous); retinol isomerase (ambiguous); all-trans-retinol isomerase:hydrolase (ambiguous); all-trans-retinylester 11-cis isomerohydrolase; RPE65 (gene name)

Reaction
- an all-trans-retinyl ester + H2O = 11-cis-retinol + a fatty acid

Reactions in KEGG
- Retinyl ester + H2O <=> 11-cis-Retinol + Fatty acid (R08388)

Substrates
- all-trans-retinyl ester; H2O

Products
- 11-cis-retinol; fatty acid

Pathways
- Retinol metabolism (map00830)
- Metabolic pathways (map01100)

Comment
- This enzyme, which operates in the retinal pigment epithelium (RPE), catalyses the cleavage and isomerization of all-trans-retinyl fatty acid esters to 11-cis-retinol, a key step in the regeneration of the visual chromophore in the vertebrate visual cycle [4]. Interaction of the enzyme with the membrane is critical for its enzymic activity [6].

Orthologs
- retinoid isomerohydrolase / lutein isomerase (RPE65, K11158): human RPE65

History
- EC 3.1.1.64 created 1989 (EC 5.2.1.7 created 1989, incorporated 2011), modified 2011

References
- Blaner WS et al. Hydrolysis of 11-cis- and all-trans-retinyl palmitate by homogenates of human retinal epithelial cells. J Biol Chem 262:53-8 (1987) PMID:3793734
- Bernstein PS et al. Isomerization of all-trans-retinoids to 11-cis-retinoids in vitro. Proc Natl Acad Sci U S A 84:1849-53 (1987) PMID:3494246
- Bridges CD and Alvarez RA. The visual cycle operates via an isomerase acting on all-trans retinol in the pigment epithelium. Science 236:1678-80 (1987) PMID:3603006
- Moiseyev G et al. RPE65 is the isomerohydrolase in the retinoid visual cycle. Proc Natl Acad Sci U S A 102:12413-8 (2005) PMID:16116091
- Nikolaeva O et al. Purified RPE65 shows isomerohydrolase activity after reassociation with a phospholipid membrane. FEBS J 276:3020-30 (2009) PMID:19490105
- Golczak M et al. Importance of membrane structural integrity for RPE65 retinoid isomerization activity. J Biol Chem 285:9667-82 (2010) PMID:20100834
